Pathway: tetrahydrofolate biosynthesis
Organism: Lactococcus lactis subsp. lactis (Streptococcus lactis)

Class: Cofactor biosynthesis

Sub-pathway: 4-aminobenzoate from chorismate
Step 1 of 2: Aminodeoxychorismate synthase component 1, gene pabB, UniProt P27629, EC 2.6.1.85
  chorismate + L-glutamine = 4-amino-4-deoxychorismate + L-glutamate [RHEA:11672]
  Cofactors: Mg(2+)
  Function: Part of a heterodimeric complex that catalyzes the two-step biosynthesis of 4-amino-4-deoxychorismate (ADC), a precursor of p-aminobenzoate (PABA) and tetrahydrofolate. In the first step, a glutamine amidotransferase (PabA) generates ammonia as a substrate that, along with chorismate, is used in the second step, catalyzed by aminodeoxychorismate synthase (PabB) to produce ADC (By similarity).
